Pathway: protoporphyrin-IX biosynthesis
Organism: Leptospira interrogans serogroup Icterohaemorrhagiae serovar Lai (strain 56601)

Class: Porphyrin-containing compound metabolism

Sub-pathway: 5-aminolevulinate from L-glutamyl-tRNA(Glu)
Step 2 of 2: Glutamate-1-semialdehyde 2,1-aminomutase, gene hemL (LB_013), UniProt Q8EY44, EC 5.4.3.8
  (S)-4-amino-5-oxopentanoate = 5-aminolevulinate [RHEA:14265]
  Cofactors: pyridoxal 5'-phosphate
  Location: Cytoplasm
  Evidence for the pathway: by sequence model
